4-(5,6-dihydro-5,5-dimethyl-8-(quinolin-3-yl)naphthalen-2-carboxamido)benzoic acid
Homo sapiens, Comparative Toxicogenomics Database, MeSH C542473

Interactions in context:
- 4-(5,6-dihydro-5,5-dimethyl-8-(quinolin-3-yl)naphthalen-2-carboxamido)benzoic acid inhibits the reaction [Tretinoin results in increased expression of RARA mRNA] (PMID 25725299)
